Organism: Xenopus laevis (African clawed frog)

Sub-pathway: serotonin from L-tryptophan
Step 1 of 2: Tryptophan 5-hydroxylase, gene tph1, UniProt Q92142, EC 1.14.16.4
  (6R)-L-erythro-5,6,7,8-tetrahydrobiopterin + L-tryptophan + O2 = 5-hydroxy-L-tryptophan + (4aS,6R)-4a-hydroxy-L-erythro-5,6,7,8-tetrahydrobiopterin [RHEA:16709]
  Cofactors: Fe(2+)
  Function: Oxidizes L-tryptophan to 5-hydroxy-l-tryptophan in the rate-determining step of serotonin biosynthesis.
  Evidence for the pathway: by similarity

Pathway: serotonin biosynthesis (aromatic compound metabolism) in Xenopus laevis (African clawed frog).
